Pathways involved in cell differentiation, homeostasis and apoptosis in the adult intestinal epithelium, Beta-catenin and TCF4 are expressed in the proliferative compartment, where are located the intestinal epithelial stem cells
Development and differentiation of the intestinal epithelium. Pascal De Santa Barbara, et al. Cell Mol Life Sci. 2003 Jul;60(7):1322-1332. PMC2435618, Figure 2

Pathways involved in cell differentiation, homeostasis and apoptosis in the adult intestinal epithelium, β-catenin and TCF4 are expressed in the proliferative compartment, where are located the intestinal epithelial stem cells. The β-catenin/TCF4 complex mediates WNT signaling pathway by transcriptional activation of target genes (C-MYC, BMP4, EphB2, EphB3; other genes are reviewed in www.stanford.edu/~rnusse/wntwindow.html). β-catenin/TCF4 pathway is important in maintaining the proliferative compartment of the adult intestinal epithelium. Two members of the hedgehog family are expressed in the adult intestinal epithelium. Shh is expressed in the base of the small intestinal crypt and could positively regulate precursor cell proliferation. Ihh is expressed in the differentiated colonic cells and could regulate the maturation of the enterocytes. LKB1, a Ser/Thr kinase, regulates specific p53-dependent apoptosis pathways in the intestinal epithelium. Its gradient expression pattern along the villus axis highly suggests a function of LKB1 in the natural apoptosis of the intestinal epithelial cells.

Automatic matches of the figure's words to Homo sapiens gene names (unchecked): IHH, SHH, TCF4
